EC 3.4.21.26: prolyl oligopeptidase (BRENDA) (part 9 of 10)

Kang, C.; Yu, X.W.; Xu, Y. Cloning and expression of a novel prolyl endopeptidase from Aspergillus oryzae and its application in beer stabilization (2015), J. Ind. Microbiol. Biotechnol., 42, 263-272.
Organisms: Aspergillus oryzae, Aspergillus oryzae WX2011
Substrates and products: L-Ala-L-Ala-L-Pro-4-nitroanilide + H2O -> L-Ala-L-Ala-L-Pro + 4-nitroaniline [Aspergillus oryzae, Aspergillus oryzae WX2011]; Z-Gly-L-Pro-4-nitroanilide + H2O -> Z-Gly-L-Pro + 4-nitroaniline [Aspergillus oryzae, Aspergillus oryzae WX2011]; Z-L-Ala-L-Ala-L-Ala-L-Pro-4-nitroanilide + H2O -> Z-L-Ala-L-Ala-L-Ala-L-Pro + 4-nitroaniline [Aspergillus oryzae, Aspergillus oryzae WX2011]
Metals and ions: Ca2+ (Ca2+ shows activating effect on enzyme activity) [Aspergillus oryzae]
Inhibitors (-): Al3+ (34.5% residual activity at 1 mM) [Aspergillus oryzae]; Cu2+ (14.1% residual activity at 1 mM) [Aspergillus oryzae]; Fe2+ (80.6% residual activity at 1 mM) [Aspergillus oryzae]; K+ (92.2% residual activity at 1 mM) [Aspergillus oryzae]; Mg2+ (87.3% residual activity at 1 mM) [Aspergillus oryzae]; Mn2+ (24.3% residual activity at 1 mM) [Aspergillus oryzae]; Na+ (93.1% residual activity at 1 mM) [Aspergillus oryzae]; Zn2+ (31.2% residual activity at 1 mM) [Aspergillus oryzae]
KM: 0.28 mM for L-Ala-L-Ala-L-Pro-4-nitroanilide (at 40°C and pH 4.0) [Aspergillus oryzae]; 0.37 mM for Z-Gly-L-Pro-4-nitroanilide (at 40°C and pH 4.0) [Aspergillus oryzae]; 0.56 mM for Z-L-Ala-L-Ala-L-Ala-L-Pro-4-nitroanilide (at 40°C and pH 4.0) [Aspergillus oryzae]
kcat: 93 s-1 for Z-L-Ala-L-Ala-L-Ala-L-Pro-4-nitroanilide (at 40°C and pH 4.0) [Aspergillus oryzae]; 105.7 s-1 for Z-Gly-L-Pro-4-nitroanilide (at 40°C and pH 4.0) [Aspergillus oryzae]; 139.4 s-1 for L-Ala-L-Ala-L-Pro-4-nitroanilide (at 40°C and pH 4.0) [Aspergillus oryzae]
kcat/KM: 166.1 mM-1 s-1 for Z-L-Ala-L-Ala-L-Ala-L-Pro-4-nitroanilide (at 40°C and pH 4.0) [Aspergillus oryzae]; 285.7 mM-1 s-1 for Z-Gly-L-Pro-4-nitroanilide (at 40°C and pH 4.0) [Aspergillus oryzae]; 496.4 mM-1 s-1 for L-Ala-L-Ala-L-Pro-4-nitroanilide (at 40°C and pH 4.0) [Aspergillus oryzae]
Subunits: x * 64000, SDS-PAGE [Aspergillus oryzae]; x * 64800, calculated from amino acid sequence [Aspergillus oryzae]
Molecular weight: 64000 Da (x * 64000, SDS-PAGE) [Aspergillus oryzae]; 64800 Da (x * 64800, calculated from amino acid sequence) [Aspergillus oryzae]
pH optimum: 5 [Aspergillus oryzae]
pH range: 3-8 (over 60% of the maximum activity is retained between pH 3.0 and 8.0) [Aspergillus oryzae]
Temperature optimum: 40 °C [Aspergillus oryzae]
pI: 5.7 (calculated from amino acid sequence) [Aspergillus oryzae]
pH stability: 3.5-7 (within the pH range of 3.5-7.0, the enzyme retains more than 80% of the initial activity after incubation at 37°C for 30 min) [Aspergillus oryzae]
Thermal stability: 40-80 °C (the enzyme retains over 80% activity after incubation for 30 min at 40°C. The enzyme is not stable at 65 and 70°C, decreasing to 40 and 32% maximum activity, respectively. The activity is almost lost after incubation of 30 min at 80°C) [Aspergillus oryzae]
Cloning: expressed in Pichia pastoris strain GS115 [Aspergillus oryzae]
Purification: HiTrap DEAE column chromatography [Aspergillus oryzae]
Names used: PEP [Aspergillus oryzae]; prolyl endopeptidase [Aspergillus oryzae]

Poplawski, S.E.; Lai, J.H.; Li, Y.; Jin, Z.; Liu, Y.; Wu, W.; Wu, Y.; Zhou, Y.; Sudmeier, J.L.; Sanford, D.G.; Bachovchin, W.W. Identification of selective and potent inhibitors of fibroblast activation protein and prolyl oligopeptidase (2013), J. Med. Chem., 56, 3467-3477.
Organisms: Homo sapiens
Substrates and products: Z-Gly-Pro-7-amido-4-methylcoumarin + H2O -> z-Gly-Pro + 7-amino-4-methylcoumarin
Inhibitors (-): (S)-valinyl-(R)-boroproline; 1-(2-(1-oxoisoindolin-2-acetyl))-(R)-boroproline; ARI-3099 (i.e. N-(pyridine-4-carbonyl)-D-Ala-boro-L-Pro); ARI-3531 (selective inhibitor, i.e. N-(pyridine-3-carbonyl)-L-Val-boroproline); glycinyl-(R)-boroproline; N-(1-naphthalenecarbonyl)glycinyl-(R)-boroproline; N-(benzoyl)-(R)-alaninyl-(R)-boroproline; N-(pyridine-2-chloro-4-carbonyl)-(R)-alaninyl-(R)-boroproline; N-(pyridine-2-fluoro-4-carbonyl)-(R)-alaninyl-(R)-boroproline; N-(pyridine-3-carbonyl)-(R)-alaninyl-(R)-boroproline; N-(pyridine-3-carbonyl)glycinyl-(R)-boroproline; N-(pyridine-3-chloro-4-carbonyl)-(R)-alaninyl-(R)-boroproline; N-(pyridine-3-fluoro-4-carbonyl)-(R)-alaninyl-(R)-boroproline; N-(pyridine-4-carbonyl)glycinyl-(R)-boroproline; N-(quinoline-4-carbonyl)-(R)-alaninyl-(R)-boroproline; N-(quinoline-4-carbonyl)-(R)-butyl(glycinyl)-(R)-boroproline; N-(quinoline-4-carbonyl)-(R)-ethyl(glycinyl)-(R)-boroproline; N-(quinoline-4-carbonyl)-(R)-methioninyl-(R)-boroproline; N-(quinoline-4-carbonyl)-(R)-phenyl(glycinyl)-(R)-boroproline; N-(quinoline-4-carbonyl)-(R)-propyl(glycinyl)-(R)-boroproline; N-(quinoline-4-carbonyl)-(R)-serinyl-(R)-boroproline; N-acetyl-(R)-alaninyl-(R)-boroproline
Ki: 0.00000073 mM for ARI-3099 (at 25°C, pH not specified in the publication); 0.0000031 mM for ARI-3531 (at 25°C, pH not specified in the publication)
IC50: 0.0000013 mM for ARI-3531 (at 25°C, pH not specified in the publication); 0.013 mM for ARI-3099 (at 25°C, pH not specified in the publication)
Source tissue: HEK-293 cell
Names used: PREP

Chen, J.T.; Chao, M.L.; Wen, C.Y.; Chu, W.S. Screening, purification, and characterization of an extracellular prolyl oligopeptidase from Coprinopsis clastophylla (2012), J. Microbiol., 50, 652-659.
Organisms: Coprinopsis clastophylla
Substrates and products: benzyloxycarbonyl-Gly-L-Pro-4-nitroanilide + H2O -> benzyloxycarbonyl-Gly-L-Pro + 4-nitroaniline; benzyloxycarbonyl-Gly-L-Pro-7-amido-4-methylcoumarin + H2O -> benzyloxycarbonyl-Gly-L-Pro + 7-amino-4-methylcoumarin; no activity toward L-Pro-4-nitroanilide, Gly-L-Pro-4-nitroanilide, Z-Pro-nitrophenyl ester, Z-Gly-Gly-nitrophenyl ester, Z-Phe-Arg-7-amido-4-methylcoumarin, Z-Leu-Leu-Glu-7-amido-4-methylcoumarin, Z-Val-Lys-Met-7-amido-4-methylcoumarin, Z-Leu-Leu-Leu-7-amido-4-methylcoumarin, and Z-Tyr-Val-Ala-Asp-4-nitroanilide
Metals and ions: Fe2+ (activates)
Activators (+): 3,4-dichloroisocoumarin
Inhibitors (-): 4-chloromercuribenzoate (14% residual activity at 0.2 mM); 4-toluenesulfonamide (98% residual activity at 0.2 mM); Co2+ (48% residual activity at 0.2 mM); Cu2+ (13% residual activity at 0.2 mM); diisopropyl fluorophosphate (13% residual activity at 0.2 mM); EDTA (93% residual activity at 0.2 mM); Hg2+ (complete inhibition at 0.2 mM); iodoacetamide (87% residual activity at 0.2 mM); Mn2+ (93% residual activity at 0.2 mM); N-ethylmaleimide (50% residual activity at 0.2 mM); Ni2+ (86% residual activity at 0.2 mM); o-phenanthroline (79% residual activity at 0.2 mM); Sn2+ (87% residual activity at 0.2 mM); Zn2+ (61% residual activity at 0.2 mM)
IC50: 0.2 mM for N-ethylmaleimide (at pH 8.0 and 37°C)
KM: 1.74 mM for benzyloxycarbonyl-Gly-L-Pro-7-amido-4-methylcoumarin (at pH 8.0 and 37°C); 3.42 mM for benzyloxycarbonyl-Gly-L-Pro-4-nitroanilide (at pH 8.0 and 37°C)
kcat: 26.6 s-1 for benzyloxycarbonyl-Gly-L-Pro-7-amido-4-methylcoumarin (at pH 8.0 and 37°C); 162 s-1 for benzyloxycarbonyl-Gly-L-Pro-4-nitroanilide (at pH 8.0 and 37°C)
kcat/KM: 15.1 mM-1 s-1 for benzyloxycarbonyl-Gly-L-Pro-7-amido-4-methylcoumarin (at pH 8.0 and 37°C); 47.4 mM-1 s-1 for benzyloxycarbonyl-Gly-L-Pro-4-nitroanilide (at pH 8.0 and 37°C)
Specific activity: 0.18 µmol/min/mg (supernatant, using benzyloxycarbonyl-Gly-L-Pro-4-nitroanilide as substrate, at pH 8.0 and 37°C); 52.1 µmol/min/mg (after 285fold purification, using benzyloxycarbonyl-Gly-L-Pro-4-nitroanilide as substrate, at pH 8.0 and 37°C); 61.3 µmol/min/mg (after 285fold purification, using benzyloxycarbonyl-Gly-L-Pro-7-amido-4-methylcoumarin as substrate, at pH 8.0 and 37°C)
Subunits: x * 84000, SDS-PAGE
Molecular weight: 84000 Da (x * 84000, SDS-PAGE)
pH optimum: 8
pH range: 6-9 (the activity of the enzyme is reduced by 50% and 60% at pH 6.0 and 9.0, respectively, compared to its maximal activity)
Temperature optimum: 37 °C
Temperature range: 25-37 °C (the enzyme is active over a temperature range of 25-37°C)
pI: 5.2 (isoelectric focusing)
Thermal stability: 45 °C (the enzyme retains about 20% of its activity after incubation at 45°C for 30 min)
Purification: ammonium sulfate precipitation, phenyl Sepharose column chromatography, Sephacryl S-200 gel filtration, hydroxyapatite column chromatography, and Resource Q column chromatography
Names used: post-proline cleaving endopeptidase; proline-specific endopeptidase; prolyl endopeptidase

Hannula, M.J.; Myoehaenen, T.T.; Tenorio-Laranga, J.; Maennistoe, P.T.; Garcia-Horsman, J.A. Prolyl oligopeptidase colocalizes with alpha-synuclein, beta-amyloid, tau protein and astroglia in the post-mortem brain samples with Parkinsons and Alzheimers diseases (2013), Neuroscience, 242, 140-150.
Organisms: Homo sapiens
Natural substrates and products: alpha-synuclein + H2O -> ?; beta-amyloid + H2O -> ?; prolyl oligopeptidase colocalizes with alpha-synuclein, beta-amyloid, tau protein and astroglia in the post-mortem brain samples with Parkinsons and Alzheimers diseases; tau protein + H2O -> ?
Substrates and products: N-carbobenzoxy-Gly-L-Pro-7-amido-4-methylcoumarin + H2O -> N-carbobenzoxy-Gly-L-Pro + 7-amino-4-methylcoumarin
Inhibitors (-): KYP-2047
Source tissue: brain; hippocampus
Names used: PEP; POP; PREP; prolyl endopeptidase

Adolpho, L.O.; Marin, D.; Puigpinos, A.; Mendieta, L.; Tarrago, T.; Morel, A.F.; Giralt, E.; Dalcol, I.I. In vitro evaluation of caffeoyl and cinnamoyl derivatives as potential prolyl oligopeptidase inhibitors (2013), Planta Med., 79, 1531-1535.
Organisms: Homo sapiens
Substrates and products: benzyloxycarbonyl-Gly-L-Pro-7-amido-4-methylcoumarin + H2O -> benzyloxycarbonyl-Gly-L-Pro + 7-amino-4-methylcoumarin
Inhibitors (-): (1R,3S,4S,5S)-1,3,4-tris(acetyloxy)-5-([(2E)-3-[3,4-bis(acetyloxy)phenyl]prop-2-enoyl]oxy)cyclohexanecarboxylic acid (81.9% inhibition at 0.5 mM); (1R,3S,4S,5S)-3-[[(2E)-3-(3,4-dihydroxyphenyl)prop-2-enoyl]oxy]-1,4,5-trihydroxycyclohexanecarboxylic acid (88% inhibition at 0.5 mM); (2E)-3-(3,4-dihydroxyphenyl)prop-2-enoic acid (93.8% inhibition at 0.5 mM); (2E)-3-(3,4-dimethoxyphenyl)prop-2-enoic acid (29.4% inhibition at 0.5 mM); (2E)-3-(4-methoxyphenyl)prop-2-enoic acid (less than 10% inhibition at 0.5 mM); (2E)-3-phenylprop-2-enoic acid (16.1% inhibition at 0.5 mM); (2E)-3-[3,4-bis(acetyloxy)phenyl]prop-2-enoic acid (72.9% inhibition at 0.5 mM); (5R,7S,8S,9S)-8,9-dihydroxy-2,2-dimethyl-4-oxo-1,3-dioxaspiro[4.5]dec-7-yl (2E)-3-(3,4-dihydroxyphenyl)prop-2-enoate (88.3% inhibition at 0.5 mM); (E)-1-(3-(4-methoxyphenyl)acryloyl)pyrrolidine-2-carboxylic acid (less than 10% inhibition at 0.5 mM); (E)-4-(3-(2-(methoxycarbonyl)pyrrolidin-1-yl)-3-oxoprop-1-enyl)-1,2-phenylene-diacetate (98.3% inhibition at 0.5 mM); (E)-methyl 1-(3-(3,4-dihydroxyphenyl)acryloyl)pyrrolidine-2-carboxylate (96.3% inhibition at 0.5 mM); (E)-methyl 1-(3-(3-(3,4-dihydroxyphenyl)acryloyloxy)-1,4,5-trihydroxycyclohexanecarbonyl)pyrrolidine-2-carboxylate (75.5% inhibition at 0.5 mM); (E)-methyl 1-(3-(4-methoxyphenyl)acryloyl)pyrrolidine-2-carboxylate (42.8% inhibition at 0.5 mM); 1-cinnamoylpyrrolidine-2-carboxylic acid (14.6% inhibition at 0.5 mM); benzyl (2S)-2-[(2S)-2-formylpyrrolidine-1-carbonyl]pyrrolidine-1-carboxylate; methyl (1R,3S,4S,5S)-3-[[(2E)-3-(3,4-dihydroxyphenyl)prop-2-enoyl]oxy]-1,4,5-trihydroxycyclohexanecarboxylate (92.6% inhibition at 0.5 mM); methyl (2E)-3-(3,4-dihydroxyphenyl)prop-2-enoate (90.5% inhibition at 0.5 mM); methyl (2E)-3-(4-methoxyphenyl)prop-2-enoate (22% inhibition at 0.5 mM); methyl (2E)-3-phenylprop-2-enoate (20% inhibition at 0.5 mM); methyl 1-cinnamoylpyrrolidine-2-carboxylate (less than 10% inhibition at 0.5 mM); verbascoside
IC50: 0.003 mM for methyl (1R,3S,4S,5S)-3-[[(2E)-3-(3,4-dihydroxyphenyl)prop-2-enoyl]oxy]-1,4,5-trihydroxycyclohexanecarboxylate (pH and temperature not specified in the publication); 0.0034 mM for verbascoside (pH and temperature not specified in the publication); 0.005 mM for methyl (2E)-3-(3,4-dihydroxyphenyl)prop-2-enoate (pH and temperature not specified in the publication); 0.0125 mM for (2E)-3-(3,4-dihydroxyphenyl)prop-2-enoic acid (pH and temperature not specified in the publication); 0.0143 mM for (5R,7S,8S,9S)-8,9-dihydroxy-2,2-dimethyl-4-oxo-1,3-dioxaspiro[4.5]dec-7-yl (2E)-3-(3,4-dihydroxyphenyl)prop-2-enoate (pH and temperature not specified in the publication); 0.023 mM for (1R,3S,4S,5S)-3-[[(2E)-3-(3,4-dihydroxyphenyl)prop-2-enoyl]oxy]-1,4,5-trihydroxycyclohexanecarboxylic acid (pH and temperature not specified in the publication); 0.028 mM for (2E)-3-[3,4-bis(acetyloxy)phenyl]prop-2-enoic acid (pH and temperature not specified in the publication); 0.0989 mM for (1R,3S,4S,5S)-1,3,4-tris(acetyloxy)-5-([(2E)-3-[3,4-bis(acetyloxy)phenyl]prop-2-enoyl]oxy)cyclohexanecarboxylic acid (pH and temperature not specified in the publication); 0.1057 mM for (E)-methyl 1-(3-(3,4-dihydroxyphenyl)acryloyl)pyrrolidine-2-carboxylate (pH and temperature not specified in the publication); 0.12 mM for (E)-4-(3-(2-(methoxycarbonyl)pyrrolidin-1-yl)-3-oxoprop-1-enyl)-1,2-phenylene-diacetate (pH and temperature not specified in the publication); 0.198 mM for (2E)-3-(3,4-dimethoxyphenyl)prop-2-enoic acid (pH and temperature not specified in the publication); 0.21 mM for (E)-methyl 1-(3-(3-(3,4-dihydroxyphenyl)acryloyloxy)-1,4,5-trihydroxycyclohexanecarbonyl)pyrrolidine-2-carboxylate (pH and temperature not specified in the publication); 4.9 mM for benzyl (2S)-2-[(2S)-2-formylpyrrolidine-1-carbonyl]pyrrolidine-1-carboxylate (pH and temperature not specified in the publication)
Names used: POP; post-proline cleaving enzyme; prolyl endopeptidase

Kaushik, S.; Etchebest, C.; Sowdhamini, R. Decoding the structural events in substrate-gating mechanism of eukaryotic prolyl oligopeptidase using normal mode analysis and molecular dynamics simulations (2014), Proteins, 82, 1428-1443.
Organisms: Aeromonas caviae, Myxococcus xanthus, Novosphingobium capsulatum, Sus scrofa
Protein: Q9ZNM8 [Novosphingobium capsulatum]; PREP (P23687) [Sus scrofa]
Names used: POP [Myxococcus xanthus, Aeromonas caviae, Novosphingobium capsulatum, Sus scrofa]

Wadhawan, M.; Tiwari, S.; Sharma, S.; Rathaur, S. Identification and characterization of a novel prolyl oligopeptidase in filarial parasite Setaria cervi (2018), Biochem. Biophys. Res. Commun., 495, 2235-2241 .
Organisms: Setaria cervi
Substrates and products: Z-Gly-Pro-4-nitroanilide + H2O -> Z-Gly-Pro + 4-nitroaniline
Inhibitors (-): 1,10-phenanthroline (about 59% inhibition at 10 mM); 4-(2-aminoethyl)benzenesulfonyl fluoride hydrochloride (complete inhibition at 10 mM); 5,5'-dithio-bis-(2-nitrobenzoic acid) (complete inhibition at 5 mM); berberine chloride; iodoacetamide (23.61% residual activity at 10 mM); N-ethylmaleimide (complete inhibition at 10 mM); rosmarinic acid; Z-Pro-prolinal (specific inhibitor)
IC50: 0.00000287 mM for Z-Pro-prolinal (at pH and °C); 0.0524 mM for rosmarinic acid (at pH 8.0 and 37°C); 0.128 mM for berberine chloride (at pH 8.0 and 37°C)
KM: 0.0308 mM for Z-Gly-Pro-4-nitroanilide (at pH 8.0 and 37°C)
Specific activity: 5.097 µmol/min/mg (crude cytosolic extract, at pH 8.0 and 37°C); 225.93 µmol/min/mg (after 44.326fold purification, at pH 8.0 and 37°C)
Function: malfunction (enzyme inhibition induces calcium signaling via phospholipase c stimulation which further triggers mitochondrial mediated apoptosis in filarial parasites)
Localisation: cytosol
Subunits: x * 75000, SDS-PAGE
Purification: ammonium sulfate precipitation DEAE Sepharose column chromatography, and phenyl Sepharose column chromatography
Names used: POP; prolyl endopeptidase; prolyl oligopeptidase

Czekster, C.M.; Naismith, J.H. Kinetic landscape of a peptide bond-forming prolyl oligopeptidase (2017), Biochemistry, 56, 2086-2095 .
Organisms: Galerina marginata
Substrates and products: IWGIGCNPWTAEHVDQTLASGNDIC + H2O -> cyclic IWGIGCNP + WTAEHVDQTLASGNDIC (a peptide with 25 amino acids (25mer, sequence IWGIGCNPWTAEHVDQTLASGNDIC) is utilized by the enzyme as a substrate for the macrocyclization reaction. During the macrocyclase reaction, the enzyme generates an eight-amino acid cyclic peptide from the N-terminal residues (the core, sequence IWGIGCNP), cleaving off the 17-C-terminal amino acid recognition sequence (peptide tail, sequence WTAEHVDQTLASGNDIC))
KM: 0.051 mM for IWGIGCNPWTAEHVDQTLASGNDIC (at pH 8.0 and 37°C); 0.0554 mM for IWGIGCNPWTAEHVDQTLASGNDIC (at pH 8.0 and 20°C)
kcat: 0.23 s-1 for IWGIGCNPWTAEHVDQTLASGNDIC (at pH 8.0 and 20°C); 0.58 s-1 for IWGIGCNPWTAEHVDQTLASGNDIC (at pH 8.0 and 37°C)
Cloning: expressed in Escherichia coli BL21(DE3) cells
Purification: HisTrap column chromatography, HiTrap Q column chromatography, and Superdex S200 gel filtration
Names used: POPB; prolyl oligopeptidase B

Ellis-Guardiola, K.; Rui, H.; Beckner, R.L.; Srivastava, P.; Sukumar, N.; Roux, B.; Lewis, J.C. Crystal structure and conformational dynamics of Pyrococcus furiosus prolyl oligopeptidase (2019), Biochemistry, 58, 1616-1626 .
Organisms: Pyrococcus furiosus
Protein: Q51714
Inhibitors (-): Cbz-Pro-prolinal
Variants: S477C (inactive)
Crystal structure: wild type enzyme and mutant S477C, hanging drop vapor diffusion method, using 30% (w/v) PEG 8K and 100 mM Tris-HCl (pH 9.0)
Cloning: expressed in Escherichia coli BL21(DE3) cells
Purification: Mono Q column chromatography
Names used: POP

Tokai, S.; Bito, T.; Shimizu, K.; Arima, J. Methionine residues lining the substrate pathway in prolyl oligopeptidase from Pleurotus eryngii play an important role in substrate recognition (2018), Biosci. Biotechnol. Biochem., 82, 1107-1115 .
Organisms: Pleurotus eryngii
Substrates and products: L-Ala-4-nitroanilide + H2O -> L-Ala + 4-nitroaniline; L-His-4-nitroanilide + H2O -> L-His + 4-nitroaniline (worst substrate); L-Leu-4-nitroanilide + H2O -> L-Leu + 4-nitroaniline; L-Met-4-nitroanilide + H2O -> L-Met + 4-nitroaniline; L-Phe-4-nitroanilide + H2O -> L-Phe + 4-nitroaniline (best substrate); L-Pro-4-nitroanilide + H2O -> L-Pro + 4-nitroaniline; L-Tyr-4-nitroanilide + H2O -> L-Tyr + 4-nitroaniline (second best substrate)
KM: 0.063 mM for L-Phe-4-nitroanilide (wild type enzyme, at pH 8.0 and 25°C); 0.11 mM for L-Phe-4-nitroanilide (mutant enzyme M570E, at pH 8.0 and 25°C); 0.12 mM for L-Leu-4-nitroanilide (wild type enzyme, at pH 8.0 and 25°C); 0.12 mM for L-Phe-4-nitroanilide (mutant enzyme M142Q/M203Q/M570Q/M620Q, at pH 8.0 and 25°C); 0.16 mM for L-Phe-4-nitroanilide (mutant enzyme M570A, at pH 8.0 and 25°C); 0.18 mM for L-Phe-4-nitroanilide (mutant enzyme M203Q, at pH 8.0 and 25°C); 0.18 mM for L-Phe-4-nitroanilide (mutant enzyme M570Q, at pH 8.0 and 25°C); 0.3 mM for L-Leu-4-nitroanilide (mutant enzyme M203Q, at pH 8.0 and 25°C); 0.34 mM for L-Phe-4-nitroanilide (mutant enzyme M203Q/M570Q, at pH 8.0 and 25°C); 0.62 mM for L-Leu-4-nitroanilide (mutant enzyme M203Q/M570Q, at pH 8.0 and 25°C); 0.64 mM for L-Phe-4-nitroanilide (mutant enzyme M570F, at pH 8.0 and 25°C); 0.68 mM for L-Leu-4-nitroanilide (mutant enzyme M142Q/M203Q/M570Q/M620Q, at pH 8.0 and 25°C); 0.72 mM for L-Leu-4-nitroanilide (oxidized wild type enzyme, at pH 8.0 and 25°C); 0.73 mM for L-Leu-4-nitroanilide (mutant enzyme M570F, at pH 8.0 and 25°C); 0.82 mM for L-Phe-4-nitroanilide (mutant enzyme M570K, at pH 8.0 and 25°C); 0.86 mM for L-Leu-4-nitroanilide (mutant enzyme M570K, at pH 8.0 and 25°C); 0.89 mM for L-Leu-4-nitroanilide (mutant enzyme M570Q, at pH 8.0 and 25°C); 0.98 mM for L-Leu-4-nitroanilide (mutant enzyme M570A, at pH 8.0 and 25°C); 1.1 mM for L-Leu-4-nitroanilide (mutant enzyme M570E, at pH 8.0 and 25°C); 6.2 mM for L-Phe-4-nitroanilide (oxidized wild type enzyme, at pH 8.0 and 25°C)
kcat: 4.9 s-1 for L-Leu-4-nitroanilide (mutant enzyme M570K, at pH 8.0 and 25°C); 6.4 s-1 for L-Leu-4-nitroanilide (oxidized wild type enzyme, at pH 8.0 and 25°C); 26 s-1 for L-Leu-4-nitroanilide (mutant enzyme M570F, at pH 8.0 and 25°C); 58 s-1 for L-Leu-4-nitroanilide (mutant enzyme M203Q/M570Q, at pH 8.0 and 25°C); 75 s-1 for L-Leu-4-nitroanilide (mutant enzyme M142Q/M203Q/M570Q/M620Q, at pH 8.0 and 25°C); 180 s-1 for L-Leu-4-nitroanilide (mutant enzyme M570Q, at pH 8.0 and 25°C); 210 s-1 for L-Leu-4-nitroanilide (mutant enzyme M203Q, at pH 8.0 and 25°C); 210 s-1 for L-Leu-4-nitroanilide (mutant enzyme M570A, at pH 8.0 and 25°C); 240 s-1 for L-Leu-4-nitroanilide (mutant enzyme M570E, at pH 8.0 and 25°C); 550 s-1 for L-Phe-4-nitroanilide (mutant enzyme M142Q/M203Q/M570Q/M620Q, at pH 8.0 and 25°C); 570 s-1 for L-Leu-4-nitroanilide (wild type enzyme, at pH 8.0 and 25°C); 710 s-1 for L-Phe-4-nitroanilide (mutant enzyme M570Q, at pH 8.0 and 25°C); 920 s-1 for L-Phe-4-nitroanilide (mutant enzyme M570K, at pH 8.0 and 25°C); 950 s-1 for L-Phe-4-nitroanilide (mutant enzyme M570E, at pH 8.0 and 25°C); 1100 s-1 for L-Phe-4-nitroanilide (mutant enzyme M570A, at pH 8.0 and 25°C); 1100 s-1 for L-Phe-4-nitroanilide (mutant enzyme M570F, at pH 8.0 and 25°C); 1200 s-1 for L-Phe-4-nitroanilide (mutant enzyme M203Q/M570Q, at pH 8.0 and 25°C); 1900 s-1 for L-Phe-4-nitroanilide (wild type enzyme, at pH 8.0 and 25°C); 1900 s-1 for L-Phe-4-nitroanilide (mutant enzyme M203Q, at pH 8.0 and 25°C); 4300 s-1 for L-Phe-4-nitroanilide (oxidized wild type enzyme, at pH 8.0 and 25°C)
kcat/KM: 5.7 mM-1 s-1 for L-Leu-4-nitroanilide (mutant enzyme M570K, at pH 8.0 and 25°C); 8.9 mM-1 s-1 for L-Leu-4-nitroanilide (oxidized wild type enzyme, at pH 8.0 and 25°C); 35 mM-1 s-1 for L-Leu-4-nitroanilide (mutant enzyme M570F, at pH 8.0 and 25°C); 94 mM-1 s-1 for L-Leu-4-nitroanilide (mutant enzyme M203Q/M570Q, at pH 8.0 and 25°C); 110 mM-1 s-1 for L-Leu-4-nitroanilide (mutant enzyme M142Q/M203Q/M570Q/M620Q, at pH 8.0 and 25°C); 200 mM-1 s-1 for L-Leu-4-nitroanilide (mutant enzyme M570Q, at pH 8.0 and 25°C); 220 mM-1 s-1 for L-Leu-4-nitroanilide (mutant enzyme M570A, at pH 8.0 and 25°C); 220 mM-1 s-1 for L-Leu-4-nitroanilide (mutant enzyme M570E, at pH 8.0 and 25°C); 700 mM-1 s-1 for L-Phe-4-nitroanilide (oxidized wild type enzyme, at pH 8.0 and 25°C); 720 mM-1 s-1 for L-Leu-4-nitroanilide (mutant enzyme M203Q, at pH 8.0 and 25°C); 1100 mM-1 s-1 for L-Phe-4-nitroanilide (mutant enzyme M570K, at pH 8.0 and 25°C); 1800 mM-1 s-1 for L-Phe-4-nitroanilide (mutant enzyme M570F, at pH 8.0 and 25°C); 3500 mM-1 s-1 for L-Phe-4-nitroanilide (mutant enzyme M203Q/M570Q, at pH 8.0 and 25°C); 3900 mM-1 s-1 for L-Phe-4-nitroanilide (mutant enzyme M570Q, at pH 8.0 and 25°C); 4600 mM-1 s-1 for L-Phe-4-nitroanilide (mutant enzyme M142Q/M203Q/M570Q/M620Q, at pH 8.0 and 25°C); 4900 mM-1 s-1 for L-Leu-4-nitroanilide (wild type enzyme, at pH 8.0 and 25°C); 6800 mM-1 s-1 for L-Phe-4-nitroanilide (mutant enzyme M570A, at pH 8.0 and 25°C); 8300 mM-1 s-1 for L-Phe-4-nitroanilide (mutant enzyme M570E, at pH 8.0 and 25°C); 10000 mM-1 s-1 for L-Phe-4-nitroanilide (mutant enzyme M203Q, at pH 8.0 and 25°C); 30000 mM-1 s-1 for L-Phe-4-nitroanilide (wild type enzyme, at pH 8.0 and 25°C)
Variants: M142A (the mutant exhibits a wild type Phe/Leu ratio and has overall reduced activity compared to the wild type enzyme); M142Q/M203Q/M570Q/M620Q (the mutant shows an activity ratio (23.6) and pattern of substrate specificity essentially identical to that of oxidized enzyme); M203A (the mutant shows a Phe/Leu ratio (14.5) higher than that of wild type enzyme. Oxidation of Met203 on the non-catalytic beta-propeller domain with 1% (v/v) H2O2 results in decreased activity toward non-aromatic aminoacyl-4-nitroanilides while maintaining its activity toward aromatic aminoacyl-4-nitroanilides); M203Q (the mutant shows 4-nitroanilide-release activity lower than that of wild type enzyme and a Phe/Leu ratio of 7.4 compared to the wild type); M203Q/M570Q (the mutant shows 4-nitroanilide-release activity lower than that of wild type enzyme and a Phe/Leu ratio (15.4) higher than those of M203Q and M570Q mutant enzymes); M570A (the mutant has overall reduced activity compared to the wild type enzyme and shows a Phe/Leu ratio (15.6) higher than that of wild type enzyme. The mutation is responsible for the altered substrate specificity of the enzyme following oxidation); M570E (the mutant shows 4-nitroanilide-release activity lower than that of wild type enzyme); M570F (the mutant shows 4-nitroanilide-release activity lower than that of wild type enzyme); M570K (the mutant shows 4-nitroanilide-release activity lower than that of wild type enzyme); M570Q (the mutant shows 4-nitroanilide-release activity lower than that of wild type enzyme and a Phe/Leu ratio of 9.3 compared to the wild type); M620T (the mutant exhibits a wild type Phe/Leu ratio and has overall reduced activity compared to the wild type enzyme)
Cloning: expressed in Escherichia coli Rosetta (DE3) cells
Purification: ammonium sulfate precipitation and Butyl Toyopearl column chromatography
Names used: eryngase; POP

Lopez, A.; Herranz-Trillo, F.; Kotev, M.; Gairi, M.; Guallar, V.; Bernado, P.; Millet, O.; Tarrago, T.; Giralt, E. Active-site-directed inhibitors of prolyl oligopeptidase abolish its conformational dynamics (2016), ChemBioChem, 17, 913-917 .
Organisms: Homo sapiens
Inhibitors (-): benzyloxycarbonyl-prolyl-prolinal; KYP-2047
Cloning: expressed in Escherichia coli BL21(DE3) cells
Purification: Ni2+ affinity column chromatography and Superdex S200 gel filtration
Names used: POP

Shetty, R.; Vestergaard, M.; Jessen, F.; Haegglund, P.; Knorr, V.; Koehler, P.; Prakash, H.S.; Hobley, T.J. Discovery, cloning and characterisation of proline specific prolyl endopeptidase, a gluten degrading thermo-stable enzyme from Sphaerobacter thermophiles (2017), Enzyme Microb. Technol., 107, 57-63 .
Organisms: Sphaerobacter thermophilus, Sphaerobacter thermophilus DSM 20745, Sphaerobacter thermophilus S 6022
Protein: Sthe_2440 (D1C7Y4) [Sphaerobacter thermophilus, Sphaerobacter thermophilus DSM 20745, Sphaerobacter thermophilus S 6022]
Substrates and products: alpha-gliadin + H2O -> ? (i.e. PQPQLPYPQPQLPY) [Sphaerobacter thermophilus, Sphaerobacter thermophilus DSM 20745, Sphaerobacter thermophilus S 6022]; barley malt + H2O -> ? [Sphaerobacter thermophilus, Sphaerobacter thermophilus DSM 20745, Sphaerobacter thermophilus S 6022]; benzyloxycarbonyl-Gly-L-Pro-4-nitroanilide + H2O -> benzyloxycarbonyl-Gly-L-Pro + 4-nitroaniline [Sphaerobacter thermophilus, Sphaerobacter thermophilus DSM 20745, Sphaerobacter thermophilus S 6022]; gamma-hordein + H2O -> ? (i.e. SQQQFPQPQQPFPQQP) [Sphaerobacter thermophilus, Sphaerobacter thermophilus DSM 20745, Sphaerobacter thermophilus S 6022]
Metals and ions: Co2+ (the enzyme is activated and stabilized by Co2+ (1 mM)) [Sphaerobacter thermophilus]
Inhibitors (-): Al3+ [Sphaerobacter thermophilus]; Ca2+ (83.9% residual activity at 1 mM) [Sphaerobacter thermophilus]; Cu2+ (91.2% residual activity at 1 mM) [Sphaerobacter thermophilus]; EDTA (91.2% residual activity at 30 mM) [Sphaerobacter thermophilus]; iodoacetate (98.3% residual activity at 1 mM) [Sphaerobacter thermophilus]; K+ (88.8% residual activity at 1 mM) [Sphaerobacter thermophilus]; Mg2+ (90.1 % residual activity at 1 mM) [Sphaerobacter thermophilus]; Mn2+ (90.4% residual activity at 1 mM) [Sphaerobacter thermophilus]; Na+ (92.3% residual activity at 1 mM) [Sphaerobacter thermophilus]; phenylmethylsulfonyl fluoride (96% residual activity at 1 mM) [Sphaerobacter thermophilus]; Zn2+ (91.3% residual activity at 1 mM) [Sphaerobacter thermophilus]
KM: 1.5 mM for benzyloxycarbonyl-Gly-L-Pro-4-nitroanilide (at pH 6.6 and 60°C) [Sphaerobacter thermophilus]
kcat: 60 s-1 for benzyloxycarbonyl-Gly-L-Pro-4-nitroanilide (at pH 6.6 and 60°C) [Sphaerobacter thermophilus]
Subunits: x * 77000, SDS-PAGE [Sphaerobacter thermophilus]
pH optimum: 6.6 [Sphaerobacter thermophilus]
pH range: 5-8 (the enzyme is most active from pH 5.0-8.0) [Sphaerobacter thermophilus]
Temperature optimum: 63 °C [Sphaerobacter thermophilus]
Temperature range: 50-75 °C (the enzyme shows high activity in the temperature range 50-75°C) [Sphaerobacter thermophilus]
Thermal stability: 50-63 °C (the residual activity after 1 h incubation at 63°C is higher than 75%. The enzyme activity is very stable between the temperatures ranging from 50 to 63°C after incubation for 30 min. The activity decreases rapidly at temperature above 63°C. About 65% activity of the enzyme is lost when enzyme is exposed to 70-80°C for 30 min at pH 6.6. No activity is lost after 2 h incubation up to 30°C. However between 40 and 63°C, 30% of the enzyme activity is lost upon incubation for 1 h and a further 50% lost after 2 h of incubation. A higher temperature (70 and 80°C), the enzyme activity is completely lost after 2 h of incubation) [Sphaerobacter thermophilus]
Stability: the purified enzyme is active both before and after cleaving with thrombin [Sphaerobacter thermophilus]
Cloning: expressed in Escherichia coli DE3 cells [Sphaerobacter thermophilus]
Purification: Ni-NTA column chromatography [Sphaerobacter thermophilus]
Application: food industry (the enzyme can be used during mashing to produce gluten free beer) [Sphaerobacter thermophilus]
Names used: POP [Sphaerobacter thermophilus]; proline specific prolyl endopeptidase [Sphaerobacter thermophilus]

Cahlikova, L.; Hulova, L.; Hrabinova, M.; Chlebek, J.; Hostalkova, A.; Adamcova, M.; Safratova, M.; Jun, D.; Opletal, L.; Locarek, M.; Macakova, K. Isoquinoline alkaloids as prolyl oligopeptidase inhibitors (2015), Fitoterapia, 103, 192-196 .
Organisms: Homo sapiens
Substrates and products: benzyloxycarbonyl-Gly-L-Pro-4-nitroanilide + H2O -> benzyloxycarbonyl-Gly-L-Pro + 4-nitroaniline
Inhibitors (-): argemonine; Berberine; californidine; canadine; corynoline; corypalmine; dihydrosanquinarine; N-methyllaurotetanine; platycerine; reticuline; Z-prolyl-prolinal
IC50: 0.056 mM for californidine (at pH 7.4 and 37°C); 0.099 mM for dihydrosanquinarine (at pH 7.4 and 37°C); 0.128 mM for corypalmine (at pH 7.4 and 37°C); 0.135 mM for N-methyllaurotetanine (at pH 7.4 and 37°C); 0.142 mM for Berberine (at pH 7.4 and 37°C); 0.152 mM for canadine (at pH 7.4 and 37°C); 0.289 mM for corynoline (at pH 7.4 and 37°C); 0.337 mM for argemonine (at pH 7.4 and 37°C); 0.392 mM for reticuline (at pH 7.4 and 37°C); 0.687 mM for platycerine (at pH 7.4 and 37°C); 2.75 mM for Z-prolyl-prolinal (at pH 7.4 and 37°C)
Localisation: cytosol
Names used: POP

Jaako, K.; Waniek, A.; Parik, K.; Klimaviciusa, L.; Aonurm-Helm, A.; Noortoots, A.; Anier, K.; Van Elzen, R.; Gerard, M.; Lambeir, A.M.; Rossner, S.; Morawski, M.; Zharkovsky, A. Prolyl endopeptidase is involved in the degradation of neural cell adhesion molecules in vitro (2016), J. Cell Sci., 129, 3792-3802 .
Organisms: Homo sapiens
Natural substrates and products: membrane-associated glycoprotein neural cell adhesion molecule + H2O -> ?
Substrates and products: benzyloxycarbonyl-Gly-L-Pro-4-nitroanilide + H2O -> benzyloxycarbonyl-Gly-L-Pro + 4-nitroaniline; polysialylated membrane-associated glycoprotein neural cell adhesion molecule + H2O -> ?
Function: physiological function (increased enzyme levels promote epidermal growth factor receptor signaling, which in turn activates matrix metalloproteinase-9)
Localisation: cytosol
Source tissue: SH-SY5Y cell
Subunits: x * 80000, SDS-PAGE
Names used: PREP; prolyl endopeptidase

Eugster, P.J.; Salamin, K.; Grouzmann, E.; Monod, M. Production and characterization of two major Aspergillus oryzae secreted prolyl endopeptidases able to efficiently digest proline-rich peptides of gliadin (2015), Microbiology, 161, 2277-2288 .
Organisms: Aspergillus oryzae
Natural substrates and products: Collagen + H2O -> ?
Substrates and products: Gliadin + H2O -> ? (digestion of the gliadin peptide in short peptides with both enzymes S28A and S28B, occur from its N terminus); L-Ala-L-Ala-L-Ala-L-Pro-4-nitroanilide + H2O -> L-Ala-L-Ala-L-Ala-L-Pro + 4-nitroaniline; L-Ala-L-Ala-L-Pro-4-nitroanilide + H2O -> L-Ala-L-Ala-L-Pro + 4-nitroaniline; L-Ala-L-Pro-L-Pro-4-nitroanilide + H2O -> L-Ala-L-Pro-L-Pro + 4-nitroaniline; LQLQPFPQPQLPYPQPQLPYPQPQLPYPQPQPF + H2O -> ?; no activity with L-Ala-L-Pro-4-nitroanilide and L-Ala-L-Pro-L-Phe-4-nitroanilide; succinyl-L-Ala-L-Ala-L-Ala-L-Pro-4-nitroanilide + H2O -> succinyl-L-Ala-L-Ala-L-Ala-L-Pro + 4-nitroaniline
Source tissue: culture condition:soy meal protein-grown cell; culture condition:wheat gliadin-grown cell
Post-translational modification: glycoprotein (7 glycosylation sites)
Subunits: x * 55528, isoform S28A, calculated from amino acid sequence; x * 60000-100000, isoform S28B, SDS-PAGE; x * 60000-70000, isoform S28A, SDS-PAGE; x * 60242, isoform S28B, calculated from amino acid sequence
pH optimum: 4 (isoform S28A); 4.5 (isoform S28B)
pH range: 2-6 (isoform S28A); 2-7 (isoform S28B)
pI: 4.6 (isoform S28A, calculated from amino acid sequence); 5.4 (isoform S28B, calculated from amino acid sequence)
Purification: Ni-NTA agarose column chromatography
Names used: prolyl endopeptidase; S28A; S28B